Subunit: F10
Organism: Homo sapiens

Complexes listed under this subunit:
- F10, GGCX [PDB; PDB:9bvl]
- Factor Va-Xa: F10, F5 [SIGNOR]
- F10 x4, SERPINC1 x2 [PDB; PDB:2gd4]
- TF-FVIIa-FXa-TFPI complex: F10, F7, TFPI, F3 [CORUM, Cellinker, Compleat; PMID 12787023, 7662667]
- F10, ASPH x2 [PDB; PDB:7ybc, PDB:5jqy, PDB:8re6, PDB:7yb8, PDB:5jtc, PDB:8re5, PDB:6z6q, PDB:7bmj]
- Coagulation factor Xa complex: F10 x2 [ComplexPortal, PDB; PMID 14755292, 14982929, 21345673, 12524220; PDB:2j38, PDB:1ksn, PDB:2j2u, PDB:2j4i, PDB:1iqg, PDB:1g2m, PDB:1f0s, PDB:2y82]